13,14-dihydro-15-oxo-prostaglandin F1alpha (cpd37417) in ModelSEED biochemistry

formula C20H35O5, charge -1; SMILES CCCCCC(=O)CC[C@@H]1[C@@H](CCCCCCC(=O)[O-])[C@@H](O)C[C@H]1O; InChIKey FVPKMMQYALWZHV-AKHDSKFASA-M

Synonyms: (9alpha,11alpha)-9,11-dihydroxy-15-oxoprostan-1-oate; 13,14-dihydro-15-oxo-PGF1alpha(1-); 13,14-dihydro-15-oxoprostaglandin F1alpha(1-); 15-dehydro-13,14-dihydro-prostaglandin F1alpha; 9alpha,11alpha-dihydroxy-15-oxoprostan-1-oate

MetaCyc CPD-25748; ChEBI 133411

Formed in:
- NADPH + H+ + 15-oxoprostaglandin F1alpha => NADP + 13,14-dihydro-15-oxo-prostaglandin F1alpha (rxn52991)
- NADP + 13,14-dihydro-prostaglandin F1alpha <=> NADPH + H+ + 13,14-dihydro-15-oxo-prostaglandin F1alpha (rxn60561)